Norzotepine
Type: chemical
Organism: Homo sapiens
Identifier: CID:10041551

Targets:
1. Norzotepine (chemical) down-regulates the activity of SLC6A2 by chemical inhibition. PMID 20223878
2. Norzotepine (chemical) down-regulates the activity of SLC6A4 by chemical inhibition. PMID 20223878